A compound

Properties:
  Formula: C17H15NO5
  Exact mass: 313.0950
  Mol weight: 313.30

Classification:
  Phytochemical compounds > Alkaloids > Alkaloids derived from tryptophan and anthranilic acid > Acridone alkaloids

Name of this compound: Melicopine
KEGG compound C10724
Also called: 4,5-Dimethoxy-methyl-1,3-dioxolo(4,5-c)acridin-6(11H)-one

Cross-references:
  CAS: 568-01-4
  PubChem: 12907
  KNApSAcK: C00002187
  NIKKAJI: J11.527D
